A mathematical model

Component x
  values: x = 4, r_1 = 0.2 rate, r_2 = 0.1 rate, c_1 = 0.1 rate
  d(x)/dtime = z * (r_1 * y + (-r_2) * x + c_1)
Component y
  values: y = 0, r_3 = 0.1 rate, r_4 = 0.1 rate, c_2 = 0.1 rate
  d(y)/dtime = epsilon * (r_3 / z - r_4 * x + c_2)
Component z
  values: z = 1, r_5 = 0.1 rate, r_6 = 0.1 rate, r_7 = 0.05 rate, z_hat = 2, y_hat = 1.24
  d(z)/dtime = r_5 * (y - y_hat) * (z_hat - z) + r_6 * z * (z_hat - z) - r_7 * z
Component model_constants
  values: epsilon = 0.1

This is Modeling insulin kinetics: responses to a single oral glucose administration or ambulatory-fed conditions (CellML model, repository ModelEngineering/ExplorerSB).

Publication: PMID 11226623

Please note that this particular variant of the model is the basic core model which includes three main variables: plasma insulin concentration (x), glucose concentration (y), and the density of the pancreatic beta cells (z) - calculated by equations 11-13. Parameter values have been taken from the legend of figure 2. The model runs in COR and OpenCell and the units are consistent throughout, however the CellML model does not recreate the published results for x (it does for y in figure 2).
ABSTRACT: This paper presents a nonlinear mathematical model of the glucose-insulin feedback system, which has been extended to incorporate the beta-cells' function on maintaining and regulating plasma insulin level in man. Initially, a gastrointestinal absorption term for glucose is utilized to effect the glucose absorption by the intestine and the subsequent release of glucose into the bloodstream, taking place at a given initial rate and falling off exponentially with time. An analysis of the model is carried out by the singular perturbation technique in order to derive boundary conditions on the system parameters which identify, in particular, the existence of limit cycles in our model system consistent with the oscillatory patterns often observed in clinical data. We then utilize a sinusoidal term to incorporate the temporal absorption of glucose in order to study the responses in the patients under ambulatory-fed conditions. A numerical investigation is carried out in this case to construct a bifurcation diagram to identify the ranges of parametric values for which chaotic behavior can be expected, leading to interesting biological interpretations.
model diagram Schematic diagram of the pancreatic beta-cells. Glucose is taken up and produced in response to insulin secretion and clearance. Beta-cell formation and loss represent the rates at which beta-cells replicate and die.
The original paper reference is cited below:
Modeling insulin kinetics: responses to a single oral glucose administration or ambulatory-fed conditions. Yongwimon Lenbury, Sitipong Ruktamatakul, and Somkid Amornsamarnkul, 2001, Mathematical Biosciences, 59, 15-25. PubMed ID: 11226623